Sirtuins 1/3/4/6 exert disparate influences on stem cell differentiation and insulin secretion
Role of sirtuins in obesity and osteoporosis: molecular mechanisms and therapeutic targets. Yikuan Du, et al. Cell Commun Signal. 2025;23(NA). PMC11724515, F8

Sirtuins 1/3/4/6 exert disparate influences on stem cell differentiation and insulin secretion. The positive and negative roles of Sirtuins 1/3/4/6 in stem cell differentiation and insulin secretion were summarized. It was demonstrated that miR-132/155/449 and VK2 downregulate SIRT1 through multiple pathways, which in turn affects the osteogenic differentiation of BMSCs. SIRT3 overexpression has been demonstrated to attenuate ERS, thereby weakening the inhibitory effect of ERS on insulin secretion. SIRT4 inhibits GDH activity through ADP-ribosylation, thereby downregulating insulin secretion. Additionally, SIRT4 reduces lipid acetyl-coenzyme α oxidation in the mitochondria, which collectively downregulates insulin secretion. SIRT6, on the other hand, promotes insulin secretion through the FoxO1-Pdx1-Glut2 pathway in pancreatic β cells, which secrete insulin. Abbreviation: VK2, vitamin K2; AMPK, the serine/threonine kinase AMP-activated protein kinase; FRA-1, fos-related antigen-1; BMSCs, bone mesenchymal stem cells; ADP-Ribose, rapid synthesis of poly; GDP, guanosine 5’-diphosphate; Acetyl-CoA, acetyl coenzyme A; ERS, Endoplasmic reticulum stress (https://gdp.renlab.cn/#/ )

Candidate Homo sapiens genes, from OCR of the figure and alias matching: SIRT4, SIRT6, PDX1, SIRT3
